Relations of Homo sapiens RB1 in PhosphoSitePlus, through Pathway Commons

RB1 has its phosphorylation controlled by ABL1 [PMID 16158058, 20815410, 21983960]; AURKB [PMID 9003781, 9315635, 10962560, 11306463, 11439341, 11641415 and 79 more]; CDK1 [PMID 1756735, 8626527, 9190208, 9315635, 10969768, 11306463 and 136 more]; CDK18 [PMID 1756735, 8626527, 9190208, 9315635, 10069453, 10962560 and 122 more]; CDK2 [PMID 1756735, 8242749, 8626527, 9003781, 9010227, 9139732 and 207 more]; CDK3 [PMID 1756735, 8626527, 9315635, 10969768, 11306463, 11439341 and 106 more]; CDK4 [PMID 1756735, 8449399, 8626527, 8805225, 9003781, 9010227 and 221 more]; CDK5 [PMID 1756735, 8626527, 9190208, 9315635, 10069453, 10962560 and 122 more]; CDK6 [PMID 1756735, 8449399, 8626527, 8805225, 9003781, 9139732 and 210 more]; CDK7 [PMID 1756735, 8626527, 9003781, 9315635, 10962560, 10969768 and 154 more]; CDK9 [PMID 1756735, 8626527, 9190208, 9315635, 10069453, 10962560 and 122 more]; CHEK1 [PMID 9315635, 10962560, 16107892, 16936279, 17380128, 19081932 and 18 more]; CHEK2 [PMID 9315635, 10962560, 16107892, 16936279, 17380128, 19081932 and 18 more]; MAPK14 [PMID 1756735, 9190208, 11439341, 12646568, 15355984, 17599043 and 53 more]; PLK1 [PMID 35950917]; PRKACA [PMID 9003781, 9315635, 10962560, 11306463, 11439341, 11641415 and 79 more].
RB1 has its state changed by CDK2 [PMID 1756735, 1826560, 1828392, 1828393, 1828394, 8242749 and 227 more]; CDK4 [PMID 1756735, 1826560, 1828392, 1828393, 1828394, 8246996 and 232 more]; CDK6 [PMID 1756735, 1826560, 1828392, 1828393, 1828394, 8246996 and 221 more].